Kinetic measurements of one enzymatic reaction (part 2 of 2)
Rattus norvegicus: 3alpha-hydroxysteroid dehydrogenase (B-specific) (EC 1.1.1.50).
  NAD+ + 5alpha-Androstane-3alpha-ol-17-one => 5alpha-Androstane-3,17-dione + H+ + NADH; rate law Competitive inhibition; pH 7, 25 °C; concentration(Indomethacin) 1e-06 to 2e-05 M, concentration(NAD+) 0.0023 M, concentration(5alpha-Androstane-3alpha-ol-17-one) 7.5e-05 M, Ki(Indomethacin) 9e-07 M, IC50(Indomethacin) 3.3e-07 M
  NAD+ + 5alpha-Androstane-3alpha-ol-17-one => 5alpha-Androstane-3,17-dione + NADH + H+; rate law Noncompetitive inhibition; pH 7, 25 °C; Ki(Dexamethasone) 1e-05 M, concentration(5alpha-Androstane-3alpha-ol-17-one) 7.5e-05 M, concentration(Dexamethasone) 1e-06 to 3e-05 M, concentration(NAD+) 0.0023 M, IC50(Dexamethasone) 2.53e-05 M
  NAD+ + 5alpha-Androstane-3alpha-ol-17-one => 5alpha-Androstane-3,17-dione + NADH + H+; rate law Noncompetitive inhibition; pH 7, 25 °C; Ki(Betamethasone) 3e-06 M, concentration(Betamethasone) 1e-06 to 9e-06 M, IC50(Betamethasone) 3.97e-06 M, concentration(NAD+) 0.0023 M, concentration(5alpha-Androstane-3alpha-ol-17-one) 7.5e-05 M
  NAD+ + 5alpha-Androstane-3alpha-ol-17-one => H+ + NADH + 5alpha-Androstane-3,17-dione; rate law Competitive inhibition; pH 7, 25 °C; Ki(Prostaglandin B1) 8e-07 M, concentration(NAD+) 0.0023 M, concentration(5alpha-Androstane-3alpha-ol-17-one) 7.5e-05 M
  5alpha-Androstane-3alpha-ol-17-one + NAD+ => NADH + H+ + 5alpha-Androstane-3,17-dione; rate law Competitive inhibition; pH 7, 25 °C; concentration(5alpha-Androstane-3alpha-ol-17-one) 7.5e-05 M, Ki((13E)-(15S)-15-Hydroxy-9-oxoprosta-10,13-dienoate) 3.1e-06 M, concentration(NAD+) 0.0023 M
  5alpha-Androstane-3alpha-ol-17-one + NAD+ => H+ + 5alpha-Androstane-3,17-dione + NADH; rate law Competitive inhibition; pH 7, 25 °C; concentration(NAD+) 0.0023 M, Ki((13E)-(15S)-11alpha,15-Dihydroxy-9-oxoprost-13-enoate) 7.5e-06 M, concentration(5alpha-Androstane-3alpha-ol-17-one) 7.5e-05 M
  5alpha-Androstane-3alpha-ol-17-one + NAD+ => NADH + H+ + 5alpha-Androstane-3,17-dione; rate law Competitive inhibition; pH 7, 25 °C; concentration(5alpha-Androstane-3alpha-ol-17-one) 7.5e-05 M, concentration(NAD+) 0.0023 M, Ki(Prostaglandin F1) 1.2e-05 M
Rattus norvegicus: 3alpha-hydroxysteroid dehydrogenase (B-specific) (EC 1.1.1.50). Source: Purification and properties of a 3 alpha-hydroxysteroid dehydrogenase of rat liver cytosol and its inhibition by anti-inflammatory drugs (PMID 6435601).
  5alpha-Androstane-3,17-dione + NADH + H+ => NAD+ + 5alpha-Androstane-3alpha-ol-17-one; tissue liver; pH 6, 25 °C; Vmax/Km(5alpha-Androstane-3,17-dione) 1.432 l g^-1 s^-1, concentration(NADH) 0.00018 M, Vmax 2.333e-05 ± 2.667e-06 mol s^-1 g^-1, Km(5alpha-Androstane-3,17-dione) 1.63e-05 ± 3.6e-06 M, concentration(5alpha-Androstane-3,17-dione) 2e-06 to 2e-05 M
  NAD+ + 5alpha-Androstane-3alpha-ol-17-one => H+ + NADH + 5alpha-Androstane-3,17-dione; tissue liver; pH 7, 25 °C; Vmax 5.217e-05 ± 7.167e-06 mol s^-1 g^-1, Km(5alpha-Androstane-3alpha-ol-17-one) 6e-05 ± 1.3e-05 M, Vmax/Km(5alpha-Androstane-3alpha-ol-17-one) 0.87 l g^-1 s^-1, concentration(5alpha-Androstane-3alpha-ol-17-one) 7.5e-06 to 7.5e-05 M, concentration(NAD+) 0.0023 M
  NAD+ + 5alpha-Androstane-3alpha-ol-17-one => H+ + 5alpha-Androstane-3,17-dione + NADH; tissue liver; pH 9, 25 °C; concentration(NAD+) 0.0023 M, Vmax/Km(5alpha-Androstane-3alpha-ol-17-one) 0.9 l g^-1 s^-1, Km(5alpha-Androstane-3alpha-ol-17-one) 3e-05 ± 3.2e-06 M, concentration(5alpha-Androstane-3alpha-ol-17-one) 7.5e-06 to 7.5e-05 M, Vmax 2.7e-05 ± 1.333e-06 mol s^-1 g^-1
  NAD+ + 5alpha-Androstane-3alpha-ol-17-one => H+ + 5alpha-Androstane-3,17-dione + NADH; tissue liver; inhibited by Indomethacin; rate law Competitive inhibition; pH 7, 25 °C; Ki(Indomethacin) 8.35e-07 M, concentration(NAD+) 0.0023 M, concentration(5alpha-Androstane-3alpha-ol-17-one) 0 to 7.5e-05 M, concentration(Indomethacin) 0 to 4e-06 M
  5alpha-Androstane-3alpha-ol-17-one + NAD+ => 5alpha-Androstane-3,17-dione + H+ + NADH; tissue liver; inhibited by Meclofenamate; rate law Competitive inhibition; pH 7, 25 °C; concentration(5alpha-Androstane-3alpha-ol-17-one) 0 to 7.5e-05 M, concentration(NAD+) 0.0023 M, Ki(Meclofenamate) 1.1e-06 M
  NAD+ + 5alpha-Androstane-3alpha-ol-17-one => H+ + 5alpha-Androstane-3,17-dione + NADH; tissue liver; inhibited by Tolmetin; rate law Competitive inhibition; pH 7, 25 °C; Ki(Tolmetin) 2.9e-05 M, concentration(NAD+) 0.0023 M, concentration(5alpha-Androstane-3alpha-ol-17-one) 0 to 7.5e-05 M
  NAD+ + 5alpha-Androstane-3alpha-ol-17-one => H+ + NADH + 5alpha-Androstane-3,17-dione; tissue liver; inhibited by Zomepirac; rate law Competitive inhibition; pH 7, 25 °C; concentration(NAD+) 0.0023 M, concentration(5alpha-Androstane-3alpha-ol-17-one) 0 to 7.5e-05 M, Ki(Zomepirac) 3.7e-05 M
  NAD+ + 5alpha-Androstane-3alpha-ol-17-one => H+ + 5alpha-Androstane-3,17-dione + NADH; tissue liver; inhibited by Ibuprofen; rate law Competitive inhibition; pH 7, 25 °C; concentration(NAD+) 0.0023 M, Ki(Ibuprofen) 0.000131 M, concentration(5alpha-Androstane-3alpha-ol-17-one) 0 to 7.5e-05 M
  5alpha-Androstane-3alpha-ol-17-one + NAD+ => NADH + H+ + 5alpha-Androstane-3,17-dione; tissue liver; inhibited by Oxyphenbutazone; rate law Competitive inhibition; pH 7, 25 °C; concentration(NAD+) 0.0023 M, Ki(Oxyphenbutazone) 0.000104 M, concentration(5alpha-Androstane-3alpha-ol-17-one) 0 to 7.5e-05 M
  NAD+ + 5alpha-Androstane-3alpha-ol-17-one => NADH + H+ + 5alpha-Androstane-3,17-dione; tissue liver; inhibited by Salicylate; rate law Noncompetitive inhibition; pH 7, 25 °C; concentration(5alpha-Androstane-3alpha-ol-17-one) 0 to 7.5e-05 M, Ki(Salicylate) 0.000115 M, concentration(NAD+) 0.0023 M
  5alpha-Androstane-3alpha-ol-17-one + NAD+ => 5alpha-Androstane-3,17-dione + NADH + H+; tissue liver; inhibited by Aspirin; rate law Noncompetitive inhibition; pH 7, 25 °C; concentration(5alpha-Androstane-3alpha-ol-17-one) 0 to 7.5e-05 M, concentration(NAD+) 0.0023 M, Ki(Aspirin) 0.00065 M
  5alpha-Androstane-3alpha-ol-17-one + NAD+ => NADH + 5alpha-Androstane-3,17-dione + H+; tissue liver; inhibited by Acetaminophen; rate law Noncompetitive inhibition; pH 7, 25 °C; concentration(5alpha-Androstane-3alpha-ol-17-one) 0 to 7.5e-05 M, concentration(NAD+) 0.0023 M, Ki(Acetaminophen) 0.0023 M
  5alpha-Androstane-3alpha-ol-17-one + NAD+ => 5alpha-Androstane-3,17-dione + NADH + H+; tissue liver; inhibited by Indomethacin; IC50(Indomethacin) 3e-06 M, concentration(5alpha-Androstane-3alpha-ol-17-one) 5e-05 M, concentration(NAD+) 0.0023 M
  NAD+ + 5alpha-Androstane-3alpha-ol-17-one => H+ + NADH + 5alpha-Androstane-3,17-dione; tissue liver; inhibited by Indomethacin; IC50(Indomethacin) 4.5e-05 M, concentration(5alpha-Androstane-3alpha-ol-17-one) 5e-05 M, concentration(NAD+) 0.0023 M
  NAD+ + 5alpha-Androstane-3alpha-ol-17-one => NADH + H+ + 5alpha-Androstane-3,17-dione; tissue liver; inhibited by Betamethasone; rate law Noncompetitive inhibition; pH 7, 25 °C; concentration(NAD+) 0.0023 M, concentration(5alpha-Androstane-3alpha-ol-17-one) 0 to 7.5e-05 M, Ki(Betamethasone) 4.5e-06 M
  5alpha-Androstane-3alpha-ol-17-one + NAD+ => H+ + 5alpha-Androstane-3,17-dione + NADH; tissue liver; inhibited by Dexamethasone; rate law Noncompetitive inhibition; pH 7, 25 °C; concentration(5alpha-Androstane-3alpha-ol-17-one) 0 to 7.5e-05 M, Ki(Dexamethasone) 1e-05 M, concentration(NAD+) 0.0023 M
  5alpha-Androstane-3alpha-ol-17-one + NAD+ => NADH + H+ + 5alpha-Androstane-3,17-dione; tissue liver; inhibited by 6alpha-Methylprednisolone; rate law Competitive inhibition; pH 7, 25 °C; concentration(5alpha-Androstane-3alpha-ol-17-one) 0 to 7.5e-05 M, concentration(NAD+) 0.0023 M, Ki(6alpha-Methylprednisolone) 7.5e-06 M
  NAD+ + 5alpha-Androstane-3alpha-ol-17-one => H+ + 5alpha-Androstane-3,17-dione + NADH; tissue liver; inhibited by Prednisone; rate law Competitive inhibition; pH 7, 25 °C; concentration(NAD+) 0.0023 M, Ki(Prednisone) 1.75e-05 M, concentration(5alpha-Androstane-3alpha-ol-17-one) 0 to 7.5e-05 M
  5alpha-Androstane-3alpha-ol-17-one + NAD+ => H+ + NADH + 5alpha-Androstane-3,17-dione; tissue liver; inhibited by Prednisolone; rate law Competitive inhibition; pH 7, 25 °C; concentration(5alpha-Androstane-3alpha-ol-17-one) 0 to 7.5e-05 M, Ki(Prednisolone) 1.75e-05 M, concentration(NAD+) 0.0023 M
  NAD+ + 5alpha-Androstane-3alpha-ol-17-one => H+ + NADH + 5alpha-Androstane-3,17-dione; tissue liver; inhibited by Cortisone; rate law Competitive inhibition; pH 7, 25 °C; concentration(NAD+) 0.0023 M, Ki(Cortisone) 0.000285 M, concentration(5alpha-Androstane-3alpha-ol-17-one) 0 to 7.5e-05 M
  5alpha-Androstane-3alpha-ol-17-one + NAD+ => NADH + 5alpha-Androstane-3,17-dione + H+; tissue liver; inhibited by Cortisol; rate law Competitive inhibition; pH 7, 25 °C; Ki(Cortisol) 0.00019 M, concentration(5alpha-Androstane-3alpha-ol-17-one) 0 to 7.5e-05 M, concentration(NAD+) 0.0023 M
  5alpha-Androstane-3alpha-ol-17-one + NAD+ => H+ + 5alpha-Androstane-3,17-dione + NADH; tissue liver; inhibited by Arachidonate; concentration(NAD+) 0.0023 M, concentration(5alpha-Androstane-3alpha-ol-17-one) 7.5e-05 M, IC50(Arachidonic acid) 1.5e-05 M
  NAD+ + 5alpha-Androstane-3alpha-ol-17-one => NADH + H+ + 5alpha-Androstane-3,17-dione; tissue liver; inhibited by (13E)-(15S)-15-Hydroxy-9-oxoprosta-10,13-dienoate; concentration(NAD+) 0.0023 M, IC50(Prostaglandin A1) 1.05e-05 M, concentration(5alpha-Androstane-3alpha-ol-17-one) 7.5e-05 M
  NAD+ + 5alpha-Androstane-3alpha-ol-17-one => H+ + 5alpha-Androstane-3,17-dione + NADH; tissue liver; inhibited by Prostaglandin B1; concentration(NAD+) 0.0023 M, IC50(Prostaglandin B1) 8e-06 M, concentration(5alpha-Androstane-3alpha-ol-17-one) 7.5e-05 M
  5alpha-Androstane-3alpha-ol-17-one + NAD+ => NADH + H+ + 5alpha-Androstane-3,17-dione; tissue liver; inhibited by (13E)-(15S)-11alpha,15-Dihydroxy-9-oxoprost-13-enoate; concentration(NAD+) 0.0023 M, concentration(5alpha-Androstane-3alpha-ol-17-one) 7.5e-05 M, IC50(Prostaglandin E1) 3.3e-05 M
  5alpha-Androstane-3alpha-ol-17-one + NAD+ => 5alpha-Androstane-3,17-dione + NADH + H+; tissue liver; inhibited by Prostaglandin F1alpha; concentration(5alpha-Androstane-3alpha-ol-17-one) 7.5e-05 M, IC50(Prostaglandin F1alpha) 5e-05 M, concentration(NAD+) 0.0023 M
  NAD+ + 5alpha-Androstane-3alpha-ol-17-one => NADH + H+ + 5alpha-Androstane-3,17-dione; tissue liver; inhibited by Prostaglandin A2; concentration(5alpha-Androstane-3alpha-ol-17-one) 7.5e-05 M, concentration(NAD+) 0.0023 M, IC50(Prostaglandin A2) 4.5e-06 M
  NAD+ + 5alpha-Androstane-3alpha-ol-17-one => H+ + 5alpha-Androstane-3,17-dione + NADH; tissue liver; inhibited by Prostaglandin B2; concentration(NAD+) 0.0023 M, concentration(5alpha-Androstane-3alpha-ol-17-one) 7.5e-05 M, IC50(Prostaglandin B2) 2e-05 M
  NAD+ + 5alpha-Androstane-3alpha-ol-17-one => NADH + 5alpha-Androstane-3,17-dione + H+; tissue liver; inhibited by Prostaglandin F2alpha; concentration(5alpha-Androstane-3alpha-ol-17-one) 7.5e-05 M, concentration(NAD+) 0.0023 M, IC50(Prostaglandin F2alpha) 0.000105 M
  5alpha-Androstane-3alpha-ol-17-one + NAD+ => NADH + H+ + 5alpha-Androstane-3,17-dione; tissue liver; inhibited by Thromboxane B2; IC50(Thromboxane B2) 6e-05 M, concentration(NAD+) 0.0023 M, concentration(5alpha-Androstane-3alpha-ol-17-one) 7.5e-05 M
  NAD+ + 5alpha-Androstane-3alpha-ol-17-one => H+ + 5alpha-Androstane-3,17-dione + NADH; tissue liver; inhibited by Prostaglandin I2; IC50(Prostacyclin) 0.0003 M, concentration(5alpha-Androstane-3alpha-ol-17-one) 7.5e-05 M, concentration(NAD+) 0.0023 M
  5alpha-Androstane-3alpha-ol-17-one + NAD+ => NADH + 5alpha-Androstane-3,17-dione + H+; tissue liver; inhibited by Arachidonate; rate law Competitive inhibition; pH 7, 25 °C; concentration(NAD+) 0.0023 M, Ki(Arachidonate) 6e-06 M, concentration(5alpha-Androstane-3alpha-ol-17-one) 7.5e-06 to 7.5e-05 M
  NAD+ + 5alpha-Androstane-3alpha-ol-17-one => NADH + 5alpha-Androstane-3,17-dione + H+; tissue liver; inhibited by (13E)-(15S)-15-Hydroxy-9-oxoprosta-10,13-dienoate; rate law Competitive inhibition; pH 7, 25 °C; concentration(5alpha-Androstane-3alpha-ol-17-one) 7.5e-06 to 7.5e-05 M, Ki((13E)-(15S)-15-Hydroxy-9-oxoprosta-10,13-dienoate) 3.1e-06 M, concentration(NAD+) 0.0023 M
  5alpha-Androstane-3alpha-ol-17-one + NAD+ => 5alpha-Androstane-3,17-dione + H+ + NADH; tissue liver; inhibited by Prostaglandin B1; rate law Competitive inhibition; pH 7, 25 °C; Ki(Prostaglandin B1) 8e-07 M, concentration(NAD+) 0.0023 M, concentration(5alpha-Androstane-3alpha-ol-17-one) 7.5e-06 to 7.5e-05 M
  NAD+ + 5alpha-Androstane-3alpha-ol-17-one => 5alpha-Androstane-3,17-dione + H+ + NADH; tissue liver; inhibited by (13E)-(15S)-11alpha,15-Dihydroxy-9-oxoprost-13-enoate; rate law Competitive inhibition; pH 7, 25 °C; concentration(5alpha-Androstane-3alpha-ol-17-one) 7.5e-06 to 7.5e-05 M, concentration(NAD+) 0.0023 M, Ki((13E)-(15S)-11alpha,15-Dihydroxy-9-oxoprost-13-enoate) 7.5e-06 M
  NAD+ + 5alpha-Androstane-3alpha-ol-17-one => 5alpha-Androstane-3,17-dione + NADH + H+; tissue liver; inhibited by Prostaglandin F1alpha; rate law Competitive inhibition; pH 7, 25 °C; Ki(Prostaglandin F1alpha) 1.2e-05 M, concentration(NAD+) 0.0023 M, concentration(5alpha-Androstane-3alpha-ol-17-one) 7.5e-06 to 7.5e-05 M

Reaction: NAD+ + 5alpha-Androstane-3alpha-ol-17-one <-> NADH + H+ + 5alpha-Androstane-3,17-dione (SABIO-RK)